Organism: Thermotogales
Source: RegPrecise 3
Regulator type: Transcription factor
Regulation mode: repressor
Genomes: Thermotoga sp. RQ2 (7 genes); Thermotoga neapolitana DSM 4359 (8 genes); Thermotoga petrophila RKU-1 (5 genes); Thermotoga naphthophila RKU-10 (8 genes)
Most common sites: ATTTAATTCCTTTGGAAATTAAT, ATTTGATTATAACGTCATTTAAT, ATTTGATTACAACGTCATTTAAC, ATTTGATTCCGTTGGAAATTAAT, ATTTgATTAtAccGTcAgTTAAc

Regulated gene orthologs, most conserved first:
- gluR (Predicted regulator of glucose and trehalose utilization, ROK family): 4 of 4 genomes (TRQ2_0976, CTN_0774, Tpet_0957, Tnap_0594)
- treE (Trehalose ABC transporter, substrate-binding component): 4 of 4 genomes (TRQ2_0970, CTN_0780, Tpet_0954, Tnap_0600)
- treF (Trehalose ABC transporter, permease component 1): 4 of 4 genomes (TRQ2_0971, CTN_0779, Tpet_0955, Tnap_0599)
- treG (Trehalose ABC transporter, permease component 1): 4 of 4 genomes (TRQ2_0972, CTN_0778, Tpet_0956, Tnap_0598)
- gluE (Glucose ABC transporter, substrate-binding component): 3 of 4 genomes (TRQ2_0973, CTN_0777, Tnap_0597)
- gluF (Glucose ABC transporter, permease component): 3 of 4 genomes (TRQ2_0974, CTN_0776, Tnap_0596)
- gluK (Glucose ABC transporter, ATP-binding component): 3 of 4 genomes (TRQ2_0975, CTN_0775, Tnap_0595)
- amyE (extracellular alpha-amylase precursor): 3 of 4 genomes (CTN_0781, Tpet_0953, Tnap_0601)

Regulog: GluR - Thermotogales
Biological process: Glucose utilization; Trehalose utilization
Effector: Glucose
Regulator family: ROK
